MNXR176428: RXN-12451.c

Reaction: H(+) + (+)-pinoresinol + NADPH = NADP(+) + (-)-lariciresinol
Mass and charge balanced.
EC numbers: 1.23.1.1 ((+)-pinoresinol reductase); 1.3.1.-

The same reaction in each source database:
- ModelSEED rxn22914 (RXN-12451.c; (+)-lariciresinol:NADP+ oxidoreductase): NADPH + H+ + (+)-Pinoresinol = NADP + Lariciresinol
